SMN1: pathway-derived functional interactions
Reactome functional interaction network. Organism: Homo sapiens.

SMN1 is acted on by [activation] AAAS, NDC1, NUP107, NUP133, NUP153, NUP155, NUP160, NUP188, NUP205, NUP210, NUP214, NUP35, NUP37, NUP42, NUP43, NUP50, NUP54, NUP58, NUP62, NUP85, NUP88, NUP93, NUP98, POM121, POM121C, RAE1, RANBP2, SEC13, SEH1L, TPR.
SMN1 is acted on by [catalysis] CLNS1A, PRMT5, TGS1, WDR77.
SMN1 is functionally linked, without direction, to [same complex, shared input] SNRPB, SNRPD1, SNRPD2, SNRPD3, SNRPE, SNRPF, SNRPG, SNUPN.
SMN1 is functionally linked, without direction, to [same complex] DDX20, GEMIN2, GEMIN4, GEMIN5, GEMIN6, GEMIN7, GEMIN8.